SLC30A1 (Homo sapiens): relations recorded in Comparative Toxicogenomics Database
This database curates links between chemicals and genes. Its gene-to-gene pairs are inferred by rule, often only because both genes are linked to the same chemical, so the cited papers may not show a direct effect.

SLC30A1 catalyses a step that precedes the step catalysed by IL1A [PMID 2458983, 18615482].
SLC30A1 changes the state of A1BG [PMID 18615482, 23896426]; A2M [PMID 18615482, 23896426]; ADRB2 [PMID 11752207, 16567806, 18615482]; AGT [PMID 18615482, 23896426]; AHSG [PMID 18615482, 23896426]; ALB [PMID 17034863, 18615482, 23896426]; ALDOA [PMID 14534351, 18615482]; ALG2 [PMID 18615482, 18997320]; AMBP [PMID 18615482, 23896426]; APCS [PMID 18615482, 23896426]; APLP1 [PMID 18615482, 24855651]; APLP2 [PMID 18615482, 24855651]; APOA1 [PMID 18615482, 23896426]; APOA2 [PMID 18615482, 23896426]; APOA4 [PMID 18615482, 23896426]; APOB [PMID 18615482, 23896426]; APOE [PMID 18615482, 23896426]; APOL1 [PMID 18615482, 23896426]; APP [PMID 15699049, 16266835, 16325427, 16404590, 16648635, 16674922 and 4 more]; ARNT [PMID 11739637, 18615482]; ASPA [PMID 17027983, 17194761, 18615482]; ATXN3 [PMID 17300980, 18615482]; BDKRB1 [PMID 11880373, 18615482]; BID [PMID 16606632, 18615482]; C1QB [PMID 18615482, 23896426].
SLC30A1 changes the state of C1QC [PMID 18615482, 23896426]; C1R [PMID 18615482, 23896426]; C1S [PMID 18615482, 23896426]; C3 [PMID 18615482, 23896426]; C4B [PMID 18615482, 23896426]; C4BPA [PMID 18615482, 23896426]; C4BPB [PMID 18615482, 23896426]; C5 [PMID 18615482, 23896426]; C6 [PMID 18615482, 23896426]; C8A [PMID 18615482, 23896426]; C8B [PMID 18615482, 23896426]; C8G [PMID 18615482, 23896426]; CASP3 [PMID 16472982, 16799065, 18615482, 19887557, 29115570]; CASP9 [PMID 18615482, 29115570]; CCS [PMID 15736924, 18615482]; CDH1 [PMID 16844947, 18615482]; CFB [PMID 18615482, 23896426]; CFH [PMID 18615482, 23896426]; CFI [PMID 18615482, 23896426]; CLU [PMID 18615482, 23896426]; CP [PMID 18615482, 23896426]; CPN1 [PMID 18615482, 23896426]; CPN2 [PMID 18615482, 23896426]; CSNK2A1 [PMID 18615482, 22317921]; CTNNB1 [PMID 16844947, 18615482].
SLC30A1 changes the state of CXCL8 [PMID 16606632, 18615482, 30635848]; DCD [PMID 18615482, 23896426]; DSP [PMID 18615482, 23896426]; EEF1A1 [PMID 14534351, 18615482]; ENO1 [PMID 14534351, 18615482]; ESR1 [PMID 14640689, 18615482]; F12 [PMID 18615482, 23896426]; F13B [PMID 18615482, 23896426]; F2 [PMID 18615482, 23896426]; FCN3 [PMID 18615482, 23896426]; FGA [PMID 18615482, 23896426]; FN1 [PMID 18615482, 23896426]; GAPDH [PMID 14534351, 18615482]; GCLC [PMID 18615482]; GH1 [PMID 12915731, 18615482]; GLRA1 [PMID 16842826, 18615482]; GSN [PMID 18615482, 23896426]; HBA1 [PMID 18615482, 23896426]; HBA2 [PMID 18615482, 23896426]; HBB [PMID 18615482, 23896426]; HBEGF [PMID 12972402, 18615482]; HDAC1 [PMID 16439135, 18615482]; HDAC4 [PMID 16439135, 18615482]; HDAC8 [PMID 16681389, 18615482]; HIF1A [PMID 11739637, 18615482].
SLC30A1 changes the state of HMOX1 [PMID 17244614, 18615482]; HP [PMID 18615482, 23896426]; HPR [PMID 18615482, 23896426]; HPX [PMID 18615482, 23896426]; HRG [PMID 18615482, 23896426]; HRNR [PMID 18615482, 23896426]; HSF1 [PMID 16460681, 17244614, 18615482]; HSPA1A [PMID 16460681, 17244614, 18615482]; ICAM1 [PMID 16606632, 18615482]; IFNG [PMID 17150331, 18615482]; IGF1 [PMID 9648927, 18615482]; IGF1R [PMID 9648927, 18615482]; IGF2 [PMID 9648927, 18615482]; IGFALS [PMID 18615482, 23896426]; IGH [PMID 18615482, 23896426]; IGHA1 [PMID 18615482, 23896426]; IGHG1 [PMID 18615482, 23896426]; IGHG4 [PMID 18615482, 23896426]; IGHM [PMID 18615482, 23896426]; IGK [PMID 18615482, 23896426]; IGKV1-17 [PMID 18615482, 23896426]; IGKV3-20 [PMID 18615482, 23896426]; IGKV3D-15 [PMID 18615482, 23896426]; IGL [PMID 18615482, 23896426]; IGLV3-21 [PMID 18615482, 23896426].
SLC30A1 changes the state of IKBKB [PMID 17029595, 18615482]; IL10 [PMID 17150331, 18615482]; IL1B [PMID 2107032, 8980878, 9368606, 18615482]; IL3 [PMID 1530641, 18615482]; IL6 [PMID 16606632, 18615482]; IL6ST [PMID 16606632, 18615482]; INS [PMID 16362452, 16969698, 18615482]; ITIH1 [PMID 18615482, 23896426]; ITIH2 [PMID 18615482, 23896426]; ITIH3 [PMID 18615482, 23896426]; ITIH4 [PMID 18615482, 23896426]; JCHAIN [PMID 18615482, 23896426]; JUP [PMID 18615482, 23896426]; KLK3 [PMID 17253189, 18615482]; KLKB1 [PMID 18615482, 23896426]; KNG1 [PMID 18615482, 23896426]; KRT1 [PMID 18615482, 23896426]; KRT10 [PMID 18615482, 23896426]; KRT14 [PMID 18615482, 23896426]; KRT16 [PMID 18615482, 23896426]; KRT2 [PMID 18615482, 23896426]; KRT5 [PMID 18615482, 23896426]; KRT6A [PMID 18615482, 23896426]; KRT9 [PMID 18615482, 23896426]; LATS1 [PMID 18615482, 35027733].
SLC30A1 changes the state of LATS2 [PMID 18615482, 35027733]; LBP [PMID 18615482, 23896426]; MDM2 [PMID 16965791, 18615482]; MDM4 [PMID 16965791, 18615482]; MGMT [PMID 12549918, 12974631, 18615482]; MID1 [PMID 16529770, 18615482]; MMP3 [PMID 12972402, 18615482]; MMP9 [PMID 16606632, 17137715, 18615482]; MT1A [PMID 10364181, 10548558, 10610721, 10681536, 11301334, 12032886 and 18 more]; MT2A [PMID 1459136, 10364181, 10610721, 10681536, 10716985, 10830841 and 20 more]; MT3 [PMID 10364181, 10610721, 10681536, 11087412, 11301334, 11994011 and 29 more]; MTF1 [PMID 1459136, 16460681, 18615482, 21883094]; NFKBIA [PMID 17029595, 18615482]; NME1 [PMID 14534351, 18615482]; ORM2 [PMID 18615482, 23896426]; P4HB [PMID 14534351, 18615482]; PARP1 [PMID 15966574, 16472982, 16799065, 18615482, 23377617, 24275069 and 5 more]; PDIA3 [PMID 14534351, 18615482]; PGLYRP2 [PMID 14506276, 18615482, 23896426]; PLG [PMID 18615482, 23896426]; PON1 [PMID 18615482, 23896426]; PRDX1 [PMID 14534351, 18615482]; PRLR [PMID 12915731, 18615482]; PSPH [PMID 14534351, 18615482]; PTK2 [PMID 12107073, 15966574, 18615482, 22523284, 23377617, 27488460 and 1 more].
SLC30A1 changes the state of PZP [PMID 18615482, 23896426]; S100A2 [PMID 17050004, 17239974, 18615482]; S100A7 [PMID 18615482, 23896426]; S100A8 [PMID 17050004, 18615482]; S100A9 [PMID 17050004, 18615482]; SELENOP [PMID 18615482, 23896426]; SEMG1 [PMID 16582407, 18615482]; SEMG2 [PMID 17253189, 18615482]; SERPINA1 [PMID 18615482, 23896426]; SERPINA3 [PMID 18615482, 23896426]; SERPINA4 [PMID 18615482, 23896426]; SERPINA5 [PMID 17253189, 18615482]; SERPINA6 [PMID 18615482, 23896426]; SERPIND1 [PMID 18615482, 23896426]; SHBG [PMID 18615482, 23896426]; SIVA1 [PMID 16683188, 18615482]; SLC15A1 [PMID 18615482, 21712612]; SLC39A7 [PMID 18615482, 22317921]; SLC5A1 [PMID 18615482, 20073493]; SOD1 [PMID 16583143, 17888947, 18615482, 19325915, 26694608]; SP1 [PMID 18615482, 20073493]; TF [PMID 17034863, 18615482, 23896426]; TNF [PMID 2107032, 8980878, 18615482, 22171008]; TNFAIP3 [PMID 18615482, 21035309]; TP53 [PMID 16768444, 16909841, 17327663, 18615482].
SLC30A1 changes the state of TP73 [PMID 17170001, 18615482]; TPI1 [PMID 14534351, 18615482]; TRAF1 [PMID 18615482, 21035309]; TTR [PMID 17630783, 18615482, 23896426]; TUFM [PMID 14534351, 18615482]; VEGFA [PMID 16606632, 18615482]; VTN [PMID 18615482, 23896426]; XPA [PMID 10783332, 15265038, 17512921, 18615482, 28552776].
SLC30A1 has its expression controlled by MTF1 [PMID 19733233, 21883094]; NOG [PMID 27188386]; PTEN [PMID 21883094].
SLC30A1 has its state changed by AQP7 [PMID 11972053, 32406909]; AQP9 [PMID 11972053, 19341753, 32406909]; AS3MT [PMID 28537708, 32406909]; CTSL [PMID 23968587, 32406909]; GSTO1 [PMID 16930657, 32406909]; PNP [PMID 12928150, 19248796, 32406909]; SLCO1B1 [PMID 16479312, 32406909].
SLC30A1 is affected by (-)-demecolcine [PMID 23649840]; (-)-epigallocatechin 3-gallate [PMID 20471814, 22079256]; 17alpha-ethynylestradiol [PMID 20170705, 26865667]; 17beta-estradiol [PMID 23019147, 31614463, 32145629]; 5-aza-2'-deoxycytidine [PMID 23300844]; AM-251 [PMID 16500647]; Arsenic Trioxide [PMID 26705709, 27829220, 30093655]; CGP 52608 [PMID 28238834]; Copper [PMID 20971185, 24690739]; Delta(9)-tetrahydrocannabinol [PMID 29691375]; FR900359 [PMID 37730182]; N,N,N',N'-tetrakis(2-pyridylmethyl)ethylenediamine [PMID 12756304, 17018880, 19720134]; N-acetyl-L-cysteine [PMID 18723479]; Silver [PMID 26014281, 27131904, 28959546]; Zinc deficiency [PMID 9254680, 14568174, 15041749, 15226459, 15276077, 15378655 and 13 more]; acrylamide [PMID 32763439]; aflatoxin B1 [PMID 21641981, 27153756]; all-trans-retinoic acid [PMID 30093655]; amiodarone [PMID 19774075]; antimycin A [PMID 33512557]; arsenite(3-) [PMID 18929588, 32406909]; benzo[a]pyrene [PMID 20106945, 21569818, 21632981, 22610609, 27901495]; benzo[a]pyrene diol epoxide I [PMID 20382639]; bisphenol A [PMID 20170705, 21786754, 25181051, 29275510, 30903817, 32145629]; butan-1-ol [PMID 29432896].
SLC30A1 is affected by cadmium atom [PMID 14568174, 19900532, 21120746, 29741670, 31738976, 35301059 and 1 more]; cadmium dichloride [PMID 10952993, 15142038, 18560533, 23741332, 23811327, 27647474 and 1 more]; caffeine [PMID 35688186]; calcitriol [PMID 16002434]; cannabidiol [PMID 21542829, 22178458, 27256343, 30742662, 33244087]; cisplatin [PMID 19561079, 23300844, 30871063, 33545341]; cobalt dichloride [PMID 17553155, 19320972, 24386269]; colforsin daropate hydrochloride [PMID 16503475]; copper(II) chloride [PMID 24343273]; copper(II) oxide [PMID 24343273, 32285662]; copper(II) sulfate [PMID 19549813]; coumestrol [PMID 19167446]; curcumin [PMID 17999991]; deguelin [PMID 33512557]; dicrotophos [PMID 28302478]; disulfiram [PMID 24690739]; dorsomorphin [PMID 27188386]; doxorubicin [PMID 25529476]; elesclomol [PMID 18723479]; ethyl methanesulfonate [PMID 23649840]; formaldehyde [PMID 23649840]; genistein [PMID 18847459, 23019147, 26865667]; genistein 7-O-beta-D-glucoside [PMID 16719502]; irinotecan [PMID 18927307]; isotretinoin [PMID 20436886].
SLC30A1 is affected by ivermectin [PMID 32959892]; leflunomide [PMID 28988120]; mercury dibromide [PMID 26272509, 27188386]; methyl methanesulfonate [PMID 23649840]; methylmercury chloride [PMID 32870474]; motexafin gadolinium [PMID 15867382, 16357179]; naphthoquinone [PMID 23811387]; nitroprusside [PMID 17018880]; ochratoxin A [PMID 19720134]; p-chloromercuribenzoic acid [PMID 26272509, 27188386]; paracetamol [PMID 21420995, 26690555, 33387578]; perfluorooctane-1-sulfonic acid [PMID 32790152]; perfluorooctanoic acid [PMID 25868421, 32790152]; phenobarbital [PMID 19159669]; phenylmercury acetate [PMID 26272509, 27188386]; picoxystrobin [PMID 33512557]; potassium chromate [PMID 22079256]; propanal [PMID 26079696]; protein kinase inhibitor [PMID 28003376]; quercetin [PMID 21632981]; quinolin-8-ol [PMID 21632981]; rotenone [PMID 33512557]; silver(1+) nitrate [PMID 19733233]; sodium arsenite [PMID 16966095, 24516582, 28589171, 28595984, 34032870]; sulindac [PMID 11906190].
SLC30A1 is affected by sunitinib [PMID 31533062]; trichostatin A [PMID 24935251]; valproic acid [PMID 23179753, 24383497, 25979313, 26272509, 27188386, 29154799]; vorinostat [PMID 27188386]; zidovudine [PMID 24292225]; zinc acetate [PMID 16357179]; zinc dichloride [PMID 18947441, 20392624, 20471814, 33645215]; zinc oxide [PMID 29289694, 33599401]; zinc sulfate [PMID 9560190, 10952993, 11208937, 12756304, 14608047, 15142038 and 8 more]; ziram [PMID 32870474].
SLC30A1 is in a complex with G3BP1; RORA.